Tryptophan metabolism in Escherichia coli 042
Subsystem of iEC042_1314, a genome-scale metabolic model of Escherichia coli 042. It holds 1 reaction and 1 gene.

1. Tryptophan transaminase, EC 2.6.1.27
   2-Oxoglutarate + L-Tryptophan <-> L-Glutamate + Indolepyruvate C11H8NO3  (cytosol)
   Genes: tyrB [EC042_4422]
   Rhea 14095, 14094; KEGG R00684; MetaNetX MNXR104947